BioModels MODEL0847869198: Jafri1998_VentricularMyocyte

Publication: PMID 9512016

This a model from the article:
Cardiac Ca2+ dynamics: the roles of ryanodine receptor adaptation and sarcoplasmic reticulum load.
Jafri MS, Rice JJ, Winslow RL. Biophys J 1998 Mar;74(3):1149-68 9512016 ,
Abstract:
We construct a detailed mathematical model for Ca2+ regulation in the ventricular myocyte that includes novel descriptions of subcellular mechanisms based on recent experimental findings: 1) the Keizer-Levine model for the ryanodine receptor (RyR), which displays adaptation at elevated Ca2+; 2) a model for the L-type Ca2+ channel that inactivates by mode switching; and 3) a restricted subspace into which the RyRs and L-type Ca2+ channels empty and interact via Ca2+. We add membrane currents from the Luo-Rudy Phase II ventricular cell model to our description of Ca2+ handling to formulate a new model for ventricular action potentials and Ca2+ regulation. The model can simulate Ca2+ transients during an action potential similar to those seen experimentally. The subspace [Ca2+] rises more rapidly and reaches a higher level (10-30 microM) than the bulk myoplasmic Ca2+ (peak [Ca2+]i approximately 1 microM). Termination of sarcoplasmic reticulum (SR) Ca2+ release is predominately due to emptying of the SR, but is influenced by RyR adaptation. Because force generation is roughly proportional to peak myoplasmic Ca2+, we use [Ca2+]i in the model to explore the effects of pacing rate on force generation. The model reproduces transitions seen in force generation due to changes in pacing that cannot be simulated by previous models. Simulation of such complex phenomena requires an interplay of both RyR adaptation and the degree of SR Ca2+ loading. This model, therefore, shows improved behavior over existing models that lack detailed descriptions of subcellular Ca2+ regulatory mechanisms.
This model was taken from the CellML repository and automatically converted to SBML.
The original model was: Jafri MS, Rice JJ, Winslow RL. (1998) - version03
The original CellML model was created by:
Lloyd, Catherine, May
The University of Auckland
The Bioengineering Institute


Rules and equations
- d(V_membrane)/dt = (I_stim - (i_Na + i_Ca_L_Ca + i_Ca_L_K + i_K + i_NaCa + i_K1 + i_Kp + i_p_Ca + i_Na_b + i_Ca_b + i_NaK + i_ns_Ca)) / Cm
- d(m)/dt = alpha_m * (1 - m) - beta_m * m
- d(h)/dt = alpha_h * (1 - h) - beta_h * h
- d(j)/dt = alpha_j * (1 - j) - beta_j * j
- d(C0)/dt = beta * C1 + omega * C_Ca0 - (4 * alpha + gamma) * C0
- d(C1)/dt = 4 * alpha * C0 + 2 * beta * C2 + omega / b * C_Ca1 - (beta + 3 * alpha + gamma * a) * C1
- d(C2)/dt = 3 * alpha * C1 + 3 * beta * C3 + omega / b^2 * C_Ca2 - (beta * 2 + 2 * alpha + gamma * a^2) * C2
- d(C3)/dt = 2 * alpha * C2 + 4 * beta * C4 + omega / b^3 * C_Ca3 - (beta * 3 + alpha + gamma * a^3) * C3
- d(C4)/dt = alpha * C3 + g * O + omega / b^4 * C_Ca4 - (beta * 4 + f + gamma * a^4) * C4
- d(O)/dt = f * C4 - g * O
- d(C_Ca0)/dt = beta_b * C_Ca1 + gamma * C_Ca0 - (4 * alpha_a + omega) * C_Ca0
- d(C_Ca1)/dt = 4 * alpha_a * C_Ca0 + 2 * beta_b * C_Ca2 + gamma * a * C1 - (beta_b + 3 * alpha_a + omega / b) * C_Ca1
- d(C_Ca2)/dt = 3 * alpha_a * C_Ca1 + 3 * beta_b * C_Ca3 + gamma * a^2 * C2 - (beta_b * 2 + 2 * alpha_a + omega / b^2) * C_Ca2
- d(C_Ca3)/dt = 2 * alpha_a * C_Ca2 + 4 * beta_b * C_Ca4 + gamma * a^3 * C3 - (beta_b * 3 + alpha_a + omega / b^3) * C_Ca3
- d(C_Ca4)/dt = alpha_a * C_Ca3 + g_ * O_Ca + gamma * a^4 * C4 - (beta_b * 4 + f_ + omega / b^4) * C_Ca4
- d(O_Ca)/dt = f_ * C_Ca4 - g_ * O_Ca
- d(y)/dt = (y_infinity - y) / tau_y
- d(X)/dt = alpha_X * (1 - X) - beta_X * X
- d(P_C1)/dt = (-k_a_plus) * Ca_SS^nCa * P_C1 + k_a_minus * P_O1
- d(P_O1)/dt = k_a_plus * Ca_SS^nCa * P_C1 - (k_a_minus * P_O1 + k_b_plus * Ca_SS^mCa * P_O1 + k_c_plus * P_O1) + k_b_minus * P_O2 + k_c_minus * P_C2
- d(P_O2)/dt = k_b_plus * Ca_SS^mCa * P_O1 - k_b_minus * P_O2
- d(P_C2)/dt = k_c_plus * P_O1 - k_c_minus * P_C2
- d(HTRPNCa)/dt = J_htrpn
- d(LTRPNCa)/dt = J_ltrpn
- d(Cai)/dt = Bi * (J_leak + J_xfer - (J_up + J_trpn + (i_Ca_b - 2 * i_NaCa + i_p_Ca) * Am / (2 * V_myo * F)))
- d(Ca_SS)/dt = B_SS * (J_rel * V_JSR / V_SS - J_xfer * V_myo / V_SS - i_Ca_L_Ca * Am / (2 * V_SS * F))
- d(Ca_JSR)/dt = B_JSR * (J_tr - J_rel)
- d(Ca_NSR)/dt = (J_up - J_leak) * V_myo / V_NSR - J_tr * V_JSR / V_NSR
- d(Nai)/dt = (-(i_Na + i_Na_b + i_ns_Na + i_NaCa * 3 + i_NaK * 3)) * Am / (V_myo * F)
- d(Ki)/dt = (-(i_Ca_L_K + i_K + i_K1 + i_Kp + i_ns_K + (-i_NaK) * 2)) * Am / (V_myo * F)
- d(Ko)/dt = (i_Ca_L_K + i_K + i_K1 + i_Kp + i_ns_K + (-i_NaK) * 2) * Am / (V_myo * F)
- I_stim = {stim_amplitude if time >= stim_start and time <= stim_end and time - stim_start - floor((time - stim_start) / stim_period) * stim_period <= stim_duration; otherwise 0}
- i_Na = g_Na * m^3 * h * j * (V_membrane - E_Na)
- E_Na = R * T / F * ln(Nao / Nai)
- alpha_m = 0.32 * (V_membrane + 47.13) / (1 - exp((-0.1) * (V_membrane + 47.13)))
- beta_m = 0.08 * exp((-V_membrane) / 11)
- alpha_h = {0.135 * exp((80 + V_membrane) / (-6.8)) if 40 + V_membrane < 0; otherwise 0}
- beta_h = {3.56 * exp(0.079 * V_membrane) + 310000 * exp(0.35 * V_membrane) if 40 + V_membrane < 0; otherwise 1 / (0.13 * (1 + exp((V_membrane + 10.66) / (-11.1))))}
- alpha_j = {((-127140) * exp(0.2444 * V_membrane) - 3.474e-05 * exp((-0.04391) * V_membrane)) * (V_membrane + 37.78) / (1 + exp(0.311 * (V_membrane + 79.23))) if 40 + V_membrane < 0; otherwise 0}
- beta_j = {0.1212 * exp((-0.01052) * V_membrane) / (1 + exp((-0.1378) * (V_membrane + 40.14))) if 40 + V_membrane < 0; otherwise 0.3 * exp((-2.535e-07) * V_membrane) / (1 + exp((-0.1) * (V_membrane + 32)))}
- i_Ca_L_Ca = i_Ca_L_Ca_max * y * (O + O_Ca)
- i_Ca_L_K = p_k * y * (O + O_Ca) * V_membrane * F^2 / (R * T) * (Ki * exp(V_membrane * F / (R * T)) - Ko) / (exp(V_membrane * F / (R * T)) - 1)
- p_k = P_K / (1 + i_Ca_L_Ca_max / i_Ca_L_Ca_half)
- i_Ca_L_Ca_max = P_Ca * 4 * V_membrane * F^2 / (R * T) * (0.001 * exp(2 * V_membrane * F / (R * T)) - 0.341 * Cao) / (exp(2 * V_membrane * F / (R * T)) - 1)
- alpha = 0.4 * exp((V_membrane + 12) / 10)
- beta = 0.05 * exp((V_membrane + 12) / (-13))
- alpha_a = alpha * a
- beta_b = beta / b
- gamma = 0.1875 * Ca_SS
- y_infinity = 1 / (1 + exp((V_membrane + 55) / 7.5)) + 0.1 / (1 + exp((-V_membrane + 21) / 6))
- tau_y = 20 + 600 / (1 + exp((V_membrane + 30) / 9.5))
- g_K = g_K_max * sqrt(Ko / 5.4)
- E_K = R * T / F * ln((Ko + P_NaK * Nao) / (Ki + P_NaK * Nai))
- i_K = g_K * Xi * X^2 * (V_membrane - E_K)
- alpha_X = 7.19e-05 * (V_membrane + 30) / (1 - exp((-0.148) * (V_membrane + 30)))
- beta_X = 0.000131 * (V_membrane + 30) / (exp(0.0687 * (V_membrane + 30)) - 1)
- Xi = 1 / (1 + exp((V_membrane - 56.26) / 32.1))
- g_K1 = g_K1_max * sqrt(Ko / 5.4)
- E_K1 = R * T / F * ln(Ko / Ki)
- i_K1 = g_K1 * K1_infinity * (V_membrane - E_K1)
- alpha_K1 = 1.02 / (1 + exp(0.2385 * (V_membrane - E_K1 - 59.215)))
- beta_K1 = (0.49124 * exp(0.08032 * (V_membrane + 5.476 - E_K1)) + exp(0.06175 * (V_membrane - (E_K1 + 594.31)))) / (1 + exp((-0.5143) * (V_membrane - E_K1 + 4.753)))
- K1_infinity = alpha_K1 / (alpha_K1 + beta_K1)
- E_Kp = E_K1
- Kp = 1 / (1 + exp((7.488 - V_membrane) / 5.98))
- i_Kp = g_Kp * Kp * (V_membrane - E_Kp)
- i_NaCa = k_NaCa * 1 / (K_mNa^3 + Nao^3) * 1 / (K_mCa + Cao) * 1 / (1 + k_sat * exp((eta - 1) * V_membrane * F / (R * T))) * (exp(eta * V_membrane * F / (R * T)) * Nai^3 * Cao - exp((eta - 1) * V_membrane * F / (R * T)) * Nao^3 * Cai)
- i_p_Ca = I_pCa * Cai / (K_mpCa + Cai)
- E_NaN = E_Na
- i_Na_b = g_Nab * (V_membrane - E_NaN)
- E_CaN = R * T / (2 * F) * ln(Cao / Cai)
- i_Ca_b = g_Cab * (V_membrane - E_CaN)
- f_NaK = 1 / (1 + 0.1245 * exp((-0.1) * V_membrane * F / (R * T)) + 0.0365 * sigma * exp((-V_membrane) * F / (R * T)))
- sigma = 1 / 7 * (exp(Nao / 67.3) - 1)
- i_NaK = I_NaK * f_NaK * 1 / (1 + (K_mNai / Nai)^1.5) * Ko / (Ko + K_mKo)
- EnsCa = R * T / F * ln((Ko + Nao) / (Ki + Nai))
- VnsCa = V_membrane - EnsCa
- i_ns_Na = I_ns_Na * 1 / (1 + (K_m_ns_Ca / Cai)^3)
- i_ns_K = I_ns_K * 1 / (1 + (K_m_ns_Ca / Cai)^3)
- i_ns_Ca = i_ns_Na + i_ns_K
- I_ns_Na = P_ns_Ca * 1^2 * VnsCa * F^2 / (R * T) * (0.75 * Nai * exp(VnsCa * F / (R * T)) - 0.75 * Nao) / (exp(VnsCa * F / (R * T)) - 1)
- I_ns_K = P_ns_Ca * 1^2 * VnsCa * F^2 / (R * T) * (0.75 * Ki * exp(VnsCa * F / (R * T)) - 0.75 * Ko) / (exp(VnsCa * F / (R * T)) - 1)
- V_SS = 5.828e-05 * V_myo
- V_NSR = 0.081 * V_myo
- V_JSR = 0.00464 * V_myo
- J_rel = v1 * RyR_open * (Ca_JSR - Ca_SS)
- RyR_open = P_O1 + P_O2
- J_leak = v2 * (Ca_NSR - Cai)
- J_up = v3 * Cai^2 / (K_mup^2 + Cai^2)
- J_tr = (Ca_NSR - Ca_JSR) / tau_tr
- J_xfer = (Ca_SS - Cai) / tau_xfer
- J_htrpn = k_htrpn_plus * Cai * (HTRPN_tot - HTRPNCa) - k_htrpn_minus * HTRPNCa
- J_ltrpn = k_ltrpn_plus * Cai * (LTRPN_tot - LTRPNCa) - k_ltrpn_minus * LTRPNCa
- J_trpn = J_htrpn + J_ltrpn
- Bi = 1 / (1 + CMDN_tot * K_mCMDN / (K_mCMDN + Cai)^2)
- B_SS = 1 / (1 + CMDN_tot * K_mCMDN / (K_mCMDN + Ca_SS)^2)
- B_JSR = 1 / (1 + CSQN_tot * K_mCSQN / (K_mCSQN + Ca_JSR)^2)

Parameters
V_membrane (V) = -84.1638 mV; R = 8314.5 gas constant units; T = 310 kelvin; F = 96845 faradays constant units; Cm = 0.01 uF per mm2; stim_start = 100 ms; stim_end = 10100 ms; stim_period = 500 ms; stim_duration = 1 ms; stim_amplitude = 0.516289 uA per mm2; g_Na = 0.128 mS per mm2; m = 0.0328302
h = 0.988354; j = 0.99254; P_Ca = 3.375e-05 mm per ms; P_K = 1e-09 mm per ms; i_Ca_L_Ca_half = -0.00458 uA per mm2; O = 9.84546e-21; O_Ca = 0; a = 2; b = 2; g = 2 per ms; f = 0.3 per ms; g_ = 0 per ms
f_ = 0 per ms; omega = 0.01 per ms; C0 = 0.997208; C1 = 6.38897e-05; C2 = 1.535e-09; C3 = 1.63909e-14; C4 = 6.56337e-20; C_Ca0 = 0.00272826; C_Ca1 = 6.99215e-07; C_Ca2 = 6.71989e-11; C_Ca3 = 2.87031e-15; C_Ca4 = 4.59752e-20
y = 0.998983; g_K_max = 0.001128 mS per mm2; P_NaK = 0.01833; X = 0.000928836; g_K1_max = 0.0075 mS per mm2; g_Kp = 8.28e-05 mS per mm2; k_NaCa = 50 uA per mm2; K_mNa = 87.5 mM; K_mCa = 1.38 mM; k_sat = 0.1; eta = 0.35; K_mpCa = 0.0005 mM
I_pCa = 0.0115 uA per mm2; g_Nab = 1.41e-05 mS per mm2; g_Cab = 6.032e-05 mS per mm2; I_NaK = 0.013 uA per mm2; K_mNai = 10 mM; K_mKo = 1.5 mM; K_m_ns_Ca = 0.0012 mM; P_ns_Ca = 1.75e-09 mm per ms; Cai = 9.94893e-11 mM; Ca_SS = 0.000136058 mM; Am = 546.69 per mm; V_myo = 0.92
P_O1 = 0.00119168; P_O2 = 6.30613e-09; P_C1 = 0.762527; P_C2 = 0.236283; v1 = 1.8 per ms; v2 = 5.8e-05 per ms; v3 = 0.0018 mM per ms; nCa = 4; mCa = 3; k_a_plus = 1.215e+10 per mM4 per ms; k_a_minus = 0.1425 per ms; k_b_plus = 4.05e+07 per mM3 per ms
k_b_minus = 1.93 per ms; k_c_plus = 0.018 per ms; k_c_minus = 0.0008 per ms; k_htrpn_plus = 20 per mM per ms; k_htrpn_minus = 6.6e-05 per ms; k_ltrpn_plus = 40 per mM per ms; k_ltrpn_minus = 0.04 per ms; tau_tr = 34.48 ms; Ca_JSR = 1.17504 mM; Ca_NSR = 1.24389 mM; K_mup = 0.0005 mM; K_mCMDN = 0.00238 mM
K_mCSQN = 0.8 mM; tau_xfer = 3.125 ms; HTRPN_tot = 0.14 mM; LTRPN_tot = 0.07 mM; HTRPNCa = 0.13598 mM; LTRPNCa = 0.00635 mM; CSQN_tot = 15 mM; CMDN_tot = 0.05 mM; Nai = 10.2042 mM; Nao = 140 mM; Ki = 143.727 mM; Ko = 5.4 mM
Cao = 1.8 mM